nfatc1 (ZFIN:ZDB-GENE-060503-677)
Organism: Danio rerio
Type: Gene Ontology causal activity model

Annotated activities:
- nfatc1 acts causally upstream of or within response to mechanical stimulus [direct assay: PMID 23632157]